Regulon: ArgR regulon
Species: Idiomarina baltica OS145
Database: RegPrecise 3
Biological process: Arginine biosynthesis; Arginine degradation
Effector: Arginine
Regulator family: ArgR
Regulator locus tag: OS145_05015
Regulog: ArgR - Alteromonadales
Regulator type: Transcription factor
Regulation mode: repressor (activator)
Size: 9 genes in 4 operons
Method: comparative genomics reconstruction; positions are relative to the first gene's start codon

Regulated operons:
- gltB-gltD. Sites: CCTGCATGATAATGTAGT at -163 (score 4.1); ACTGAATAACTATTCGTG at -142 (score 4.8). Genes: gltB (OS145_11374): Glutamate synthase [NADPH] large chain (EC 1.4.1.13); gltD (OS145_11379): Glutamate synthase [NADPH] small chain (EC 1.4.1.13).
- argC-argB-argF-argG-argH. Sites: TAAATATATTTATTCAGT at -68 (score 4.3); TCTGCATACAAATTCAGC at -47 (score 4.5). Genes: argC (OS145_04073): N-acetyl-gamma-glutamyl-phosphate reductase (EC 1.2.1.38); argB (OS145_04068): Acetylglutamate kinase (EC 2.7.2.8); argF (OS145_04063): Ornithine carbamoyltransferase (EC 2.1.3.3); argG (OS145_04058): Argininosuccinate synthase (EC 6.3.4.5); argH (OS145_04053): Argininosuccinate lyase (EC 4.3.2.1) / N-acetylglutamate synthase (EC 2.3.1.1).
- argR. Site: ATAGAATAGTTATGCGGA at -81 (score 4.1). Genes: argR (OS145_05015): Arginine metabolism transcriptional regulator ArgR.
- argE. Sites: GCTGAATTTGTATGCAGA at -63 (score 4.2); ACTGAATAAATATATTTA at -42 (score 4.2); TAAATATATTTATGCAAC at -36 (score 4.1). Genes: argE (OS145_04078): Acetylornithine deacetylase (EC 3.5.1.16).
